Hypothesis-driven dragging of transcriptomic data to analyze proven targeted pathways in Rhinella arenarum larvae exposed to organophosphorus pesticides
Hypothesis-driven dragging of transcriptomic data to analyze proven targeted pathways in Rhinella arenarum larvae exposed to organophosphorus pesticides. Natalia S. Pires, et al. Sci Rep. 2022;12:17712. PMC9587056, F9

Summary of transcriptomic, biochemical and metabolic findings, and the regulatory crosstalk on the recognized OP-targeted pathways in R. arenarum larvae. The OP pesticides AZM and CPF interfere in differential ways with the expected responses of protective enzymes, downregulating gene expressions in the regulatory pathways and their active states. The downregulation of MAPKs negatively affects the Nrf2-mediated antioxidant response and a cascade of antioxidant enzyme genes under ARE regulation. Nrf2-ARE and AP-1 downregulation in turn inhibit downstream the synthesis of polyamines essential for normal development and growth. The AhR pathway is negatively regulated by OP pesticides, affecting downstream gene expression of several detoxifying enzymes. In turn, the activities of some of the antioxidant enzymes may act by diminishing ROS impact and oxidative stress caused by OP metabolization, collaborating in the downregulation of Nrf2 pathway. Polyamines also downregulate the transcription and activation of their synthesizing enzymes and upregulate some of their metabolizing enzymes, acting in concert with some transcription factors, and this delicate balance in their levels is affected by AZM and CPF.

Candidate Homo sapiens genes, from OCR of the figure and alias matching: FOS, AHR, NFE2, AHRR, ARNT, AIP, OAZ1, ODC1, SMOX, SAT1, PAOX, GPX8, GSS, CAT, GPX1, GPX3, DAO, GSTK1, CES5A
